NRG1 signalling and neurite formation mediators
Global signaling effects of a schizophrenia-associated missense mutation in neuregulin 1: An exploratory study using whole genome and novel kinome approaches. Ketan K Marballi, et al. J Neural Transm. ;121(5):479-490. PMC3999257, Fig. 4

NRG1 signalling and neurite formation mediators. Highlighted in grey are molecules within the NRG1-ERBB4 signalling pathway found to be altered in expression (PRKCH and SRC) or phosphorylation (NFkB1, REL, CREB1, ELK1, STMN2 and ADRB2), or kinases directly phosphorylating these molecules (AKT, ERK, MAPK). Other molecules not highlighted in grey are also part of the pathway/network but not found to be altered in our study. Triangles represent kinases; rectangles represent ligand-gated nuclear receptor; concentric circles represent enzyme families; ellipse represents transcription regulators. Figure was generated using IPA pathway analysis software. This software uses a Right tailed Fisher’s exact test to calculate p values of identified pathways, based on the number of significant molecules in the pathway and the fold change of each molecule.

Automatic matches of the figure's words to Homo sapiens gene names (unchecked): REL, UXS1, NFKB1, PRKACA, THEM4, STMN2, PRKCH, ELK1
